Organism: Homo sapiens

Regulation collected from pathway and interaction resources:
PLXNB2 (Plexin-B2) acts on [this gene product] [CellPhoneDB, Ramilowski2015; PMID 28467912]
hsa-let-7b-5p targets the mRNA of [this gene product] [miRTarBase; PMID 35261797]
hsa-miR-125b targets the mRNA of [this gene product] [miRTarBase; PMID 25605244]
Binding partners, no direction known: DLG4 [HINT, HPRD, Lit-BM-17; PMID 11134026, 15978582]; KRT31 [HuRI, IntAct; PMID 25416956, 32296183]; PNMA1 [HuRI, IntAct; PMID 25416956, 32296183]

Intercellular roles and location: adhesion, cell adhesion, cell surface, cell surface ligand, extracellular, intracellular, plasma membrane, plasma membrane transmembrane, receptor, transmembrane, transmembrane predicted

Target: SEMA4C
Identifier: Q9C0C4
Protein name: Semaphorin-4C